Functional roles, each with the reactions it catalyses.

Fructose-bisphosphate aldolase class I (EC 4.1.2.13)
  D-fructose-1,6-bisphosphate <=> Glycerone-phosphate + Glyceraldehyde3-phosphate (rxn00786)
  Sedoheptulose 1,7-bisphosphate <=> Glycerone-phosphate + D-Erythrose4-phosphate (rxn01334)
Fructose-bisphosphate aldolase class II (EC 4.1.2.13)
  D-fructose-1,6-bisphosphate <=> Glycerone-phosphate + Glyceraldehyde3-phosphate (rxn00786)
  Sedoheptulose 1,7-bisphosphate <=> Glycerone-phosphate + D-Erythrose4-phosphate (rxn01334)
  D-fructose-1-phosphate <=> Glycerone-phosphate + D-Glyceraldehyde (rxn01870)
Fructose-bisphosphate aldolase, archaeal class I (EC 4.1.2.13)
  D-fructose-1,6-bisphosphate <=> Glycerone-phosphate + Glyceraldehyde3-phosphate (rxn00786)

These steps belong to the SEED subsystem Fructose-bisphosphate aldolase protein family.
Class: Experimental Subsystems